# FLCN
Organism: Homo sapiens

Complexes listed under this subunit:
- FLCN x2 [PDB; PDB:3v42]
- FLCN-FNIP2 complex: FLCN, FNIP2 [CORUM, ComplexPortal; PMID 18403135, 34597140, 31672913, 14755292, 24095279]
- FLCN-FNIP GTPase-activating complex, FNIP1 variant: FLCN, FNIP1 [ComplexPortal; PMID 18403135, 34597140, 31672913, 14755292, 24095279]